NAD+ metabolism is compartmentalized
Spatial dynamics of SIRT1 and the subnuclear distribution of NADH species. Lorena Aguilar-Arnal, et al. Proc Natl Acad Sci U S A. 2016 Nov 8;113(45):12715-12720. PMC5111721, SF3

NAD+ metabolism is compartmentalized. Schematic representation of the location of the different components of the NAD+ salvage pathway in different cellular compartments. The main metabolic pathways involved in the interconversion between the reduced and oxidized forms of NADH are indicated for each cellular compartment. NMNAT1–3, nicotinamide mononucleotide adenylyltransferase 1–3.

Candidate Homo sapiens genes, from OCR of the figure and alias matching: SIRT6, SIRT2, SIRT5, SIRT1, NAMPT, SIRT3, SIRT4, NMNAT2, NMNAT1
